Relations of Homo sapiens PARD6B in Comparative Toxicogenomics Database, through Pathway Commons
This database curates links between chemicals and genes. Its gene-to-gene pairs are inferred by rule, often only because both genes are linked to the same chemical, so the cited papers may not show a direct effect.

PARD6B has its expression controlled by NOG [PMID 27188386].
PARD6B is affected by 2,3,7,8-tetrachlorodibenzodioxine [PMID 21570461, 22298810]; CGP 52608 [PMID 28238834]; Copper [PMID 20971185]; Lactic Acid [PMID 30851411]; N(alpha)-methyl-L-tryptophan [PMID 31054353]; Silver [PMID 26014281]; acrolein [PMID 32699268]; acrylamide [PMID 32763439]; aflatoxin B1 [PMID 27153756]; all-trans-retinoic acid [PMID 33167477]; alpha-pinene [PMID 32699268]; amphotericin B [PMID 28534445]; aristolochic acid A [PMID 33212167]; benzo[a]pyrene [PMID 26238291, 26314263, 27901495, 33278487]; benzo[a]pyrene diol epoxide I [PMID 26238291]; bisphenol A [PMID 25181051, 32156529, 33221593, 36232920]; caffeine [PMID 35688186]; cobalt dichloride [PMID 26314263]; copper(II) sulfate [PMID 19549813]; diuron [PMID 35967413]; dorsomorphin [PMID 27188386]; formaldehyde [PMID 23649840]; ivermectin [PMID 32959892]; leflunomide [PMID 28988120]; levonorgestrel [PMID 19074003].
PARD6B is affected by methylisothiazolinone [PMID 31629900]; methylmercury chloride [PMID 23103053, 23179753]; methylmercury(1+) [PMID 26314263]; ochratoxin A [PMID 26314263, 30763683]; ozone [PMID 32699268, 35430440]; sunitinib [PMID 31533062]; testosterone undecanoate [PMID 19074003]; tributylstannane [PMID 26314263]; trichostatin A [PMID 24935251, 26272509, 27188386]; triclosan [PMID 30510588]; valproic acid [PMID 26272509, 27188386]; volatile organic compound [PMID 32699268].
PARD6B is in a complex with RORA.